9 reactions in ModelSEED biochemistry, ordered through shared intermediates.

1. R09233 (rxn16095): NADH + O2 + H+ + 2,4-DNT => NAD + Nitrite + 4-Methyl-5-nitrocatechol. EC 1.14.12.-, 1.14.12.24
2. R09234 (rxn16096): NADPH + O2 + 4-Methyl-5-nitrocatechol => H2O + NADP + Nitrite + 2-Hydroxy-5-methylquinone. EC 1.13.12.-
3. R09236 (rxn16098): NADH + 2 H+ + 2-Hydroxy-5-methylquinone <=> NAD + 2,4,5-Trihydroxytoluene. EC 1.1.1.-
4. R09237 (rxn16099): O2 + 2,4,5-Trihydroxytoluene => H+ + cis,cis-2,4-Dihydroxy-5-methyl-6-oxo-2,4-hexadienoate. EC 1.13.11.-
5. RXN-8824.c (rxn25171): H2O + cis,cis-2,4-Dihydroxy-5-methyl-6-oxo-2,4-hexadienoate => Pyruvate + H+ + 3-Oxo-2-methylpropanoate
6. 2-methyl-3-oxopropanoate:NAD+ 3-oxidoreductase (CoA-propanoylating) (rxn17200): H2O + NAD + CoA + 3-Oxo-2-methylpropanoate <=> NADH + H+ + Propionyl-CoA + H2CO3. EC 1.2.1.27
7. unnamed reaction (rxn41136): H2O + 4-hydroxy-2-keto-5-methyl-6-oxo-3-hexenoate => Pyruvate + H+ + 3-Oxo-2-methylpropanoate. EC 3.7.1.-
8. unnamed reaction (rxn44349): O2 + 4-Methyl-5-nitrocatechol + NADH-P-OR-NOP <=> H2O + Nitrite + 2-Hydroxy-5-methylquinone + NAD-P-OR-NOP. EC 1.14.13.210
9. unnamed reaction (rxn45040): cis,cis-2,4-Dihydroxy-5-methyl-6-oxo-2,4-hexadienoate <=> 4-hydroxy-2-keto-5-methyl-6-oxo-3-hexenoate. EC 5.3.2.-; dG'0 -3.1 +/- 0.4 kcal/mol (eQuilibrator)

Name of this MetaCyc pathway: 2,4-dinitrotoluene degradation
Classes: Dinitrotoluene Degradation; Nitroaromatic Compound Degradation; Aromatic Compound Degradation; Degradation/Utilization/Assimilation